4-trifluoromethylsalicylic acid
Rattus norvegicus, Comparative Toxicogenomics Database, MeSH C033502

4-trifluoromethylsalicylic acid results in increased expression of mRNA:
- Nfkbia (PMID 16421291)

Interactions in context:
- 4-trifluoromethylsalicylic acid inhibits the reaction [Phenylephrine results in decreased expression of NFKBIA protein] (PMID 16421291)
- 4-trifluoromethylsalicylic acid results in increased expression of and results in increased phosphorylation of NFKBIA protein (PMID 16421291)
- 4-trifluoromethylsalicylic acid inhibits the reaction [Phenylephrine results in increased expression of NPPA protein] (PMID 16421291)
